GLP‐1 and Wnt signalling in the regulation of bone formation (A) In the inactive state of the Wnt/B‐catenin pathway, Wnt is inhibited by a decoy receptor sFRP, where as its co‐receptor LRP5/6 binds to inhibitory protein sclerostin or Dkk
Glucagon‐like peptide‐1(GLP‐1) receptor agonists: potential to reduce fracture risk in diabetic patients?. Guojing Luo, et al. Br J Clin Pharmacol. 2016 Jan;81(1):78-88. PMC4693579, F2

GLP‐1 and Wnt signalling in the regulation of bone formation (A) In the inactive state of the Wnt/β‐catenin pathway, Wnt is inhibited by a decoy receptor sFRP, where as its co‐receptor LRP5/6 binds to inhibitory protein sclerostin or Dkk. Activated GSK‐3β can result in proteosomal degradation of β‐catenin, which then inhibits osteoblast differentiation. Specific gene expression of adipocyte differentiation including PPARγ, C/EBPα, and LPL and bone formation negative regulatory genes SOST increased but bone formation positive regulatory genes including Runx2/cbfa1, OPG, and OC decreased. (B) The Wnt/β‐catenin pathway is activated by the binding of the Wnt to a co‐receptor complex LRP5/6 and frizzled family member. Disruption of the GSK‐3β inhibitory complex stabilizes the β‐catenin, which is then translocated into the nucleus and activates transcription. GLP‐1 could also stabilize β‐catenin by binding to its receptor and increasing the level of intracellular cAMP. The changes in the expression of related genes are the opposite of Figure A. sFRP secreted frizzled related protein; Dsh dishevelled; LRP5/6 lipoprotein receptor related proteins 5 and 6; Dkk1 dickkopf1; APC adenomatous polyposis coli; GSK‐3β glycogen synthesis kinase‐3β; Frat1 frequently rearranged in advanced T‐cell lymphomas‐1; cAMP cyclic adenosine monophosphate; TCF/LEF T‐cell factor/lymphoid enhancing factor; PPARγ peroxisome proliferator‐activated receptorγ; C/EBPα CCAAT/enhancer‐binding protein α; LPL lipoprotein lipase; SOST sclerostin; Runx2/cbfa1 runt‐related transcription factor 2/core binding factor alpha1; OPG osteoprotegerin; OC osteocalcin

Candidate Homo sapiens genes, from OCR of the figure and alias matching: FRAT1, APC, CTNNB1, LRP5, SOST, LPL, LRP6
